MNXR120750: reaction in the MetaNetX namespace

Reaction: 4-hydroxybenzoyl-5'-AMP + a holo-[4-hydroxyphenylalkanoate synthase] = O-[S-(4-hydroxybenzyl)pantetheine-4'-phosphoryl]serine residue + H(+) + AMP
Mass and charge balanced.
Compounds:
- 4-hydroxybenzoyl-5'-AMP (MNXM146972; chebi:86435), C17H17N5O9P, charge -1, SMILES NC1=NC=NC2=C1N=CN2[C@@H]1O[C@H](COP(=O)([O-])OC(=O)C2=CC=C(O)C=C2)[C@@H](O)[C@H]1O
- a holo-[4-hydroxyphenylalkanoate synthase] (MNXM162918; metacycM:PKS15-1), C14H25N3O8PS*2, charge -1, SMILES [*]N[C@@H](COP(=O)([O-])OCC(C)(C)[C@@H](O)C(=O)NCCC(=O)NCCS)C([*])=O
- O-[S-(4-hydroxybenzyl)pantetheine-4'-phosphoryl]serine residue (MNXM166385; chebi:138321), C21H29N3O10PS*2, charge -1, SMILES [*]N[C@@H](COP(=O)([O-])OCC(C)(C)[C@@H](O)C(=O)NCCC(=O)NCCSC(=O)C1=CC=C(O)C=C1)C([*])=O
- H(+) (MNXM1; mnx:PROTON), H, charge 1, SMILES [H+]
- AMP (MNXM728294; chebi:456215), C10H12N5O7P, charge -2, SMILES NC1=NC=NC2=C1N=CN2[C@@H]1O[C@H](COP(=O)([O-])[O-])[C@@H](O)[C@H]1O

The same reaction in each source database:
- MetaCyc RXN-17210: 4-hydroxybenzoyl-adenylate + a holo-[4-hydroxyphenylalkanoate synthase] => 4-hydroxybenzoyl-[4-hydroxyphenylalkanoate synthase] + AMP + H+
